Organism: Homo sapiens
Source: PhosphoSitePlus regulatory sites

Modified sites with a known effect (1):
- T174 phosphorylation: DTQIKRNtFVGTPFW | domain Pkinase | function: molecular association, regulation; intracellular localization; enzymatic activity, induced | process: apoptosis, induced; signaling pathway regulation | protein binding: CCM2 (induced); TrkA (induced) | PMID 15037601; 22782892

Protein: STK25 (serine/threonine kinase 25)
Protein type: EC 2.7.11.1; KINASE; Kinase, protein; Protein kinase, STE; Protein kinase, Ser/Thr (non-receptor)
UniProt: O00506
